sucrose degradation I (sucrose phosphotransferase)

Organisms with evidence: Staphylococcus xylosus, Klebsiella pneumoniae, Clostridium beijerinckii, Erwinia amylovora, Arabidopsis thaliana, Escherichia coli str. K-12 substr. MG1655, Lactococcus lactis subsp. lactis, Limosilactobacillus fermentum, Nicotiana tabacum, Bifidobacterium longum
Source: MetaCyc

Reaction steps:
1. an [HPr protein]-Nπ-phospho-L-histidine + sucrose [out] => an [HPr]-L-histidine + sucrose 6G-phosphate (EC 2.7.1.211; SUCROSEPHOSPHO-RXN)
   enzyme: Enzyme IIscr [Staphylococcus xylosus], encoded by scrA (P51184)
   enzyme: Enzyme IIscr [Klebsiella pneumoniae], encoded by scrA (P27219)
2. sucrose 6G-phosphate + H2O => β-D-glucose 6-phosphate + β-D-fructofuranose (EC 3.2.1.-; 3.2.1.26-RXN)
   enzyme: sucrose-6-phosphate hydrolase [Klebsiella pneumoniae], encoded by scrB (P27217); located in cytosol
   enzyme: sucrase [Staphylococcus xylosus], encoded by scrB (Q05936); located in cytosol
   enzyme: sucrose hydrolase, gene not recorded
   enzyme: sucrose hydrolase [Clostridium beijerinckii], encoded by scrB (Q9ZHJ7)
   enzyme: 6-phospho-β-fructofuranosidase [Erwinia amylovora], encoded by scrB
3. β-D-fructofuranose + ATP => H+ + β-D-fructofuranose 6-phosphate + ADP (EC 2.7.1.4; FRUCTOKINASE-RXN)
   enzyme: fructokinase [Clostridium beijerinckii], encoded by scrK (Q9ZHJ6)
   enzyme: fructokinase [Arabidopsis thaliana], encoded by HXK1 (At4g29130)
   enzyme: fructokinase [Escherichia coli], encoded by mak (b0394); cofactors: Mg2+; inhibited by D-mannosamine (competitive); located in cytosol
   enzyme: fructokinase, gene not recorded; inhibited by β-D-fructofuranose 6-phosphate (noncompetitive), D-fructose, ADP
   enzyme: fructokinase, gene not recorded (protein fructokinase-Ia); cofactors: K+; inhibited by D-fructose
   enzyme: fructokinase, gene not recorded
   enzyme: fructokinase [Lactococcus lactis], encoded by Q09124; cofactors: Mg2+
   enzyme: fructokinase, gene not recorded; inhibited by D-fructose, β-D-fructofuranose 6-phosphate (noncompetitive)
   enzyme: fructokinase [Lactobacillus fermentum], encoded by fruK (Q8KMQ5)
   enzyme: fructokinase, gene not recorded (protein fructose kinase); inhibited by β-D-fructofuranose 6-phosphate (noncompetitive), D-fructose
   enzyme: fructokinase [Klebsiella pneumoniae], encoded by scrK (P26420); located in cytosol
   enzyme: ATP:D-fructose 6-phosphotransferase [Nicotiana tabacum], encoded by Hxk2 (Q6Q8A5); located in chloroplast stroma
   enzyme: fructokinase [Bifidobacterium longum], encoded by frk

Genes (9): scrA, scrB, scrK, HXK1, mak, Q09124, fruK, Hxk2, frk

Identifier: SUCUTIL-PWY
Pathway class: Sucrose Degradation
Expected taxonomic range: Pseudomonadota; Bacillota
Key reactions: 6-phospho-β-fructofuranosidase
